Metabolite and transcript pathway network analysis of soybean responses to R
An integrated RNAseq-1H NMR metabolomics approach to understand soybean primary metabolism regulation in response to Rhizoctonia foliar blight disease. Tanya R. Copley, et al. BMC Plant Biol. 2017;17:84. PMC5408482, F4

Metabolite and transcript pathway network analysis of soybean responses to R. solani AG1-IA. Gene-to-metabolite and metabolite-to-gene network fluctuations in soybean leaves in response to R. solani AG1-IA infection 12 and 24 h post-inoculation (h.p.i.). Metabolite fold changes are represented in bar graphs, and significant changes based on PLS-DA loading coefficients are indicated by an asterisk (P < 0.05). Transcripts are represented as arrows connecting metabolites. Transcript fold-changes (1.5 fold threshold; P < 0.05) based on qRT-PCR results are represented by boxes with 12 h.p.i. and 24 h.p.i. time-points represented on the left and right, respectively. Red illustrates an increase in transcript abundance in response to R. solani AG1-IA infection, while hatched green represents a decrease (P < 0.05 and fold change >1.5 or <−1.5). Capital lettering beside the boxes indicates gene name abbreviations (see Table ). Black arrows without boxes represent transcripts detected in RNAseq, but not significantly affected by infection. Solid arrows represent single-step reactions, while hashed arrows represent multi-step reactions. Stars represent transcripts and metabolite bins that were identified as significantly altered using O2PLS analytical methods
